A drug

Properties:
  Formula: C7H10NO6P2. Na
  Exact mass: 288.9881
  Mol weight: 289.09

Efficacy:
  Antiresorptive

Class:
  Musculo-skeletal system agent
  DG03232  Osteoporosis agent
  DG01600  Bisphosphonate

Name of this drug: Piridronate sodium (USAN)
KEGG drug D05497

Classification:
  Drug groups > Musculo-skeletal system agent > DG03232  Osteoporosis agent > DG01600  Bisphosphonate

Comment:
  Bisphosphonate

Cross-references:
  CAS: 100188-33-8
  PubChem: 47207166
  LigandBox: D05497
